NR4A2 (nuclear receptor subfamily 4 group A member 2)
Homo sapiens, OmniPath curated transcription factor targets

Targets, with the resources that list them (8):
- APOM (apolipoprotein M): CollecTRI, DoRothEA, TRRUST; PMID 17977826
- CRH (corticotropin releasing hormone): CollecTRI, DoRothEA, ExTRI, TRRUST; PMID 11315917, 12114266, 15063754
- CXCL8 (C-X-C motif chemokine ligand 8): ARACNe-GTEx, CollecTRI, DoRothEA, ExTRI, GEREDB, NTNU.Curated, TRRUST; PMID 19732956
- FGF23 (fibroblast growth factor 23): KEGG
- MMP1 (matrix metallopeptidase 1): CollecTRI, DoRothEA, ExTRI, GEREDB, NTNU.Curated, TRRUST; PMID 17283078
- SLC6A3 (solute carrier family 6 member 3): CollecTRI, DoRothEA, ExTRI, GEREDB, PAZAR, TFactS, TRRUST; PMID 11238740, 18784308, 19494806, 20533997, 23240065, 16477036
- STAR (steroidogenic acute regulatory protein): KEGG
- TH (tyrosine hydroxylase): CollecTRI, ExTRI, GEREDB, NTNU.Curated, PAZAR, TFactS; PMID 10457011, 10800925, 10924322, 11299318, 12694388, 14559918, 16252282, 16723737 and 11 more
